RPL7P50 (Homo sapiens): relations recorded in Comparative Toxicogenomics Database

RPL7P50 is affected by S-(1,2-dichlorovinyl)-L-cysteine [PMID 35811015]; aristolochic acid A [PMID 33212167]; lipopolysaccharide [PMID 35811015].